GMP biosynthesis in Staphylococcus aureus (strain Newman)

Class: Purine metabolism

Sub-pathway: GMP from XMP (L-Gln route)
Step 1 of 1: GMP synthase [glutamine-hydrolyzing], gene guaA (NWMN_0381), UniProt A6QE71, EC 6.3.5.2
  XMP + L-glutamine + ATP + H2O = GMP + L-glutamate + AMP + diphosphate + 2 H(+) [RHEA:11680]
  Evidence for the pathway: by sequence model
